Regulated operon: yppQ
Organism: Bacillus subtilis 168
Source: DBTBS 4.1

Genes
Genes Synonyms Direction Genome position Function COG ID
yppQ
- 2287097..2287528 COG0229O

Operon evidence: Genome analysis; downstream genes are on the opposite strand
Reference: Genbank L77246

Promoters

No Data

Terminator

Terminator sequence Absolute position Position from stop codon Free energy [kcal/mol] Downstream of
AAAAACAGGCCTGCCTAATGGATAGACAGGCTTGTTTTTATGCCTTTTT
     >>>>>>>>>>>>     <<<<<<<<<<<<
2287057..2287085
12..40
-16.0
yppQ
